Organism: Listeria monocytogenes serotype 4b (strain F2365)

Sub-pathway: N-acetyl-alpha-D-glucosamine 1-phosphate from alpha-D-glucosamine 6-phosphate (route II)
Step 2 of 2: Bifunctional protein GlmU, gene glmU (LMOf2365_0209), UniProt Q724L5, EC 2.7.7.23, 2.3.1.157
  alpha-D-glucosamine 1-phosphate + acetyl-CoA = N-acetyl-alpha-D-glucosamine 1-phosphate + CoA + H(+) [RHEA:13725]
  N-acetyl-alpha-D-glucosamine 1-phosphate + UTP + H(+) = UDP-N-acetyl-alpha-D-glucosamine + diphosphate [RHEA:13509]
  Cofactors: Mg(2+)
  Location: Cytoplasm
  Function: Catalyzes the last two sequential reactions in the de novo biosynthetic pathway for UDP-N-acetylglucosamine (UDP-GlcNAc). The C-terminal domain catalyzes the transfer of acetyl group from acetyl coenzyme A to glucosamine-1-phosphate (GlcN-1-P) to produce N-acetylglucosamine-1-phosphate (GlcNAc-1-P), which is converted into UDP-GlcNAc by the transfer of uridine 5-monophosphate (from uridine 5-triphosphate), a reaction catalyzed by the N-terminal domain.
  Evidence for the pathway: by sequence model

Sub-pathway: UDP-N-acetyl-alpha-D-glucosamine from N-acetyl-alpha-D-glucosamine 1-phosphate
Step 1 of 1: Bifunctional protein GlmU, gene glmU (LMOf2365_0209), UniProt Q724L5, EC 2.7.7.23, 2.3.1.157
  alpha-D-glucosamine 1-phosphate + acetyl-CoA = N-acetyl-alpha-D-glucosamine 1-phosphate + CoA + H(+) [RHEA:13725]
  N-acetyl-alpha-D-glucosamine 1-phosphate + UTP + H(+) = UDP-N-acetyl-alpha-D-glucosamine + diphosphate [RHEA:13509]
  Cofactors: Mg(2+)
  Location: Cytoplasm
  Function: Catalyzes the last two sequential reactions in the de novo biosynthetic pathway for UDP-N-acetylglucosamine (UDP-GlcNAc). The C-terminal domain catalyzes the transfer of acetyl group from acetyl coenzyme A to glucosamine-1-phosphate (GlcN-1-P) to produce N-acetylglucosamine-1-phosphate (GlcNAc-1-P), which is converted into UDP-GlcNAc by the transfer of uridine 5-monophosphate (from uridine 5-triphosphate), a reaction catalyzed by the N-terminal domain.
  Evidence for the pathway: by sequence model

Pathway: UDP-N-acetyl-alpha-D-glucosamine biosynthesis (nucleotide-sugar biosynthesis) in Listeria monocytogenes serotype 4b (strain F2365).
